Pathway: dUMP biosynthesis
Organism: Orientia tsutsugamushi (strain Ikeda) (Rickettsia tsutsugamushi)

Class: Pyrimidine metabolism

Sub-pathway: dUMP from dCTP (dUTP route)
Step 1 of 2: dCTP deaminase, gene dcd (OTT_1595), UniProt B3CUK6, EC 3.5.4.13
  dCTP + H2O + H(+) = dUTP + NH4(+) [RHEA:22680]
  Function: Catalyzes the deamination of dCTP to dUTP.
  Evidence for the pathway: by sequence model
Step 2 of 2: Deoxyuridine 5'-triphosphate nucleotidohydrolase, gene dut (OTT_0966), UniProt B3CSS7, EC 3.6.1.23
  dUTP + H2O = dUMP + diphosphate + H(+) [RHEA:10248]
  Cofactors: Mg(2+)
  Evidence for the pathway: by sequence model
